BYI 06830
Neocaridina davidi, Comparative Toxicogenomics Database, MeSH C479521

BYI 06830 binds to protein:
- ECR (PMID 31549662)
